A mathematical model

Component T
  values: T = 1e+06 per ml, lamda = 10000 second order rate constant, d = 0.01 first order rate constant
  d(T)/dtime = lamda - (d * T + k * T * VI)
Component T_
  values: tau = 1.5 first order rate constant, m = 0.01 first order rate constant
  d(T_)/dtime = k * T * (time - tau) * VI * (time - tau) * exp((-m) * tau) - delta * T_
Component VI
  d(VI)/dtime = N * delta * T_ * (1 - epsilon_PI) - c * VI
Component VNI
  d(VNI)/dtime = N * delta * T_ * epsilon_PI - c * VNI
Component epsilon_PI
  values: IC50 = 9e-07 mg per ml
  epsilon_PI = Cc / (IC50 + Cc)
Component Mg
  d(Mg)/dtime = (-ka) * Mg
Component Mb
  d(Mb)/dtime = ka * Mg - ke * Mb
Component Cb
  values: Vd = 28000 ml, F = 1, D = 600 mg
  Cb = F * D / Vd * ka / (ke - ka) * (exp((-ka) * time) - exp((-ke) * time))
  Vd = Mb / Cb
Component Cc
  values: kacell = 24000 first order rate constant, kecell = 1.1 first order rate constant
  d(Cc)/dtime = kacell * Cx - kecell * Cc
Component Cx
  values: H = 0.052, fb = 0.99
  Cx = {(1 - fb) * H * Cb - Cc if (1 - fb) * H * Cb - Cc > 0; otherwise 0}
Component kinetic_parameters
  values: N = 2500, c = 23 first order rate constant, k = 2.4e-08 flux, ka = 14.64 first order rate constant, ke = 6.86 first order rate constant

This is Modelling the Complex Patterns of Viral Load Decay under Antiretroviral Therapy (CellML model).

Publication: PMID 14637059

This model is valid CellML but can not be integrated.
When treated with antiretroviral therapy, the plasma viral loads in HIV patients decline in three distinct phases:
When the treatment is initially administered there is a 6 to 72 hour delay before the viral loads begin to decline;
following this shoulder period viral load decline rapidly for about one week;
finally, viral loads continue to decrease, but at a slower rate.
In the Dixit and Perelson 2004 publication described here, the authors present a mathematical model that combines pharmacokinetics and viral dynamics and includes intracellular delay. The model of viral dynamics is based on that published by Perelson et al. (see below). To accurately represent the pharmacokinetics they assume a two compartment model consisting of blood and cells. The models of viral dynamics and pharmacokinetics are connected via a parameter which represents drug specific efficacy. Because reverse transcriptase inhibitors (RTIs) and protease inhibitors (PIs) have very different effects on the duration of the intracellular delay, they have been modelled separately (see and ).
The complete original paper reference is cited below:
Complex patterns of viral load decay under antiretroviral therapy: influence of pharmacokinetics and intracelllar delay, Narendra M. Dixit and Alan S. Perelson, 2004, Journal of Theoretical Biology , 226, 95-109. PubMed ID: 14637059